EC 3.5.1.39: alkylamidase (BRENDA)
Reaction: N-Methylhexanamide + H2O = hexanoate + methylamine
Class: Hydrolases > Acting on carbon-nitrogen bonds, other than peptide bonds > In linear amides

Protein:
- Ovis aries aries [Chen 1971]

Substrates and products:
- N,N-dimethylcaproamide + H2O -> dimethylamine + hexanoate; Ovis aries aries [Chen 1971]
- N-butylcaproamide + H2O -> butylamine + hexanoate; Ovis aries aries [Chen 1971]
- N-ethylcaproamide + H2O -> ethylamine + hexanoate; Ovis aries aries [Chen 1971]
- N-methylbutyramide + H2O -> methylamine + butyric acid; Ovis aries aries [Chen 1971]
- N-methylcaproamide + H2O -> methylamine + hexanoate; Ovis aries aries [Chen 1971]
- N-methylcaprylamide + H2O -> methylamine + octanoate (low activity); Ovis aries aries [Chen 1971]
- N-methylheptylamide + H2O -> methylamine + heptanoate; Ovis aries aries [Chen 1971]
- N-methylvaleramide + H2O -> methylamine + pentanoate (unable to hydrolyze lower members of N-methyl substituted amides); Ovis aries aries [Chen 1971]
- N-phenylcaproamide + H2O -> phenylamine + hexanoate; Ovis aries aries [Chen 1971]
- N-propylcaproamide + H2O -> propylamine + hexanoate; Ovis aries aries [Chen 1971]

Inhibitors (-):
- O,O-diethyl p-nitrophenyl phosphate (inhibition at 0.001 mM); Ovis aries aries [Chen 1971]
- p-chloromercuribenzoate (20% inhibition at 1 mM); Ovis aries aries [Chen 1971]

KM:
- 0.19 mM for N,N-dimethylcaproamide (inhibition by excess of substrate); Ovis aries aries [Chen 1971]
- 0.66 mM for N-methylcaproamide (inhibition by excess of substrate); Ovis aries aries [Chen 1971]
- 0.83 mM for N-ethylcaproamide (inhibition by excess of substrate); Ovis aries aries [Chen 1971]
- 1.25 mM for N-methylheptylamide (inhibition by excess of substrate); Ovis aries aries [Chen 1971]
- 1.8 mM for N-propylcaproamide (inhibition by excess of substrate); Ovis aries aries [Chen 1971]
- 2.2 mM for N-Butylcaproamide (inhibition by excess of substrate); Ovis aries aries [Chen 1971]
- 2.5 mM for N-phenylcaproamide (inhibition by excess of substrate); Ovis aries aries [Chen 1971]
- 3.7 mM for N-methylcaprylamide (inhibition by excess of substrate); Ovis aries aries [Chen 1971]
- 5 mM for N-methylvaleramide (inhibition by excess of substrate); Ovis aries aries [Chen 1971]

Specific activity:
- 0.12 µmol/min/mg; Ovis aries aries [Chen 1971]

Localisation:
- microsome; Ovis aries aries [Chen 1971]

Source tissue:
- liver; Ovis aries aries [Chen 1971]

Molecular weight:
- 230000-250000 Da (gel filtration); Ovis aries aries [Chen 1971]

pH optimum:
- 9; Ovis aries aries [Chen 1971]

Purification:
- to homogeneity, 2step chromatography; Ovis aries aries [Chen 1971]

References:
[Chen 1971] Chen, P.R.S.; Dauterman, W.C. Alkylamidase of sheep liver (1971), Biochim. Biophys. Acta, 250, 216-223.